Deep Brain Stimulation for Addictive Disorders—Where Are We Now?
Deep Brain Stimulation for Addictive Disorders—Where Are We Now?. Jason Yuen, et al. Neurotherapeutics. 2022 Jul;19(4):1193-1215. PMC9587163, F2

A simplified illustration of the neurotransmitters and neuroanatomical structures involved in the pathophysiology of addiction [, , ]. Other relevant areas are omitted for clarity. The effect of dopamine receptors D1-R and D2-R is shown in inset. D1-R mediates the direct pathway (positive reinforcement) and D2-R mediates the indirect pathway (negative reinforcement). Italic descriptions denote changes secondary to chronic drug use. 5-HT, serotonin; AMPAR, α-amino-3-hydroxy-5-methyl-4-isoxazolepropionic acid receptor; D1/2R, dopamine 1/2 receptors; DA, dopamine; GABA, gamma aminobutyric acid; NAc, nucleus accumbens; NMDAR, N-methyl-d-aspartate receptor; VTA, ventral tegmental area. Created with Biorender.com
